Organism: Homo sapiens
Category: Drug Action

## Compounds and other labels in the diagram
Trimetrexate

Pathway: Trimetrexate Drug Metabolism Action Pathway (PW145245)